A compound

## Properties
- Formula: C5H13O8P
- Exact mass: 232.0348
- Mol weight: 232.13

## Reactions
- this compound + NAD+ <=> D-Ribulose 5-phosphate + NADH + H+ (R01524, EC 1.1.1.137)
- this compound + NADP+ <=> D-Ribulose 5-phosphate + NADPH + H+ (R01525, EC 1.1.1.137, 1.1.1.405)
- CTP + this compound <=> Diphosphate + CDP-ribitol (R02921, EC 2.7.7.40)

## Pathways
- Pentose and glucuronate interconversions (map00040)
- Mannose type O-glycan biosynthesis (map00515)
- Metabolic pathways (map01100)

## Modules
- O-glycan biosynthesis, mannose type (core M3) (M00872)

## Networks
- O-Glycan biosynthesis (nt06013)

This compound is D-Ribitol 5-phosphate.
KEGG compound C01068
Also called: Ribitol 5-phosphate; L-Ribitol 1-phosphate

## Cross-references
- PubChem: 4307
- PDB-CCD: A1H0Z[PDBj]
- NIKKAJI: J1.612.794I
